EC 3.1.27.7: ribonuclease F

Other names: RNase F
Class: Hydrolases (EC 3.-.-.-) > Acting on ester bonds (EC 3.1.-.-) > Endoribonucleases producing other than 5'-phosphomonoesters (EC 3.1.27.-)
Reaction catalysed:
- Endonucleolytic cleavage of RNA precursor into two, leaving 5'-hydroxy and 3'-phosphate groups
Comments:
- Cleavage takes place between a cytosine and an adenine.
